L-fucose degradation in Escherichia coli (strain K12 / MC4100 / BW2952)

Class: Carbohydrate degradation

Sub-pathway: L-lactaldehyde and glycerone phosphate from L-fucose
Step 1 of 3: L-fucose isomerase, gene fucI (BWG_2540), UniProt C4ZZV7, EC 5.3.1.25
  L-fucose = L-fuculose [RHEA:17233]
  Cofactors: Mn(2+)
  Location: Cytoplasm
  Function: Converts the aldose L-fucose into the corresponding ketose L-fuculose.
  Evidence for the pathway: by sequence model
